An enzyme class
Reactions measured:
- 2 Sucrose <-> D-Glucose + 1F-beta-D-Fructosylsucrose

EC 2.4.1.99, sucrose:sucrose fructosyltransferase (SABIO-RK enzyme)
Other names: sucrose:sucrose 1'-beta-D-fructosyltransferase; SST; sucrose:sucrose 1-fructosyltransferase; sucrose-sucrose 1-fructosyltransferase; sucrose 1F-fructosyltransferase; sucrose:sucrose 1F-beta-D-fructosyltransferase
Class: Transferases > Glycosyltransferases > Hexosyltransferases